AMP biosynthesis via salvage pathway in Shouchella clausii (strain KSM-K16) (Alkalihalobacillus clausii)

Class: Purine metabolism

Sub-pathway: AMP from ADP
Step 1 of 1: Adenylate kinase, gene adk (ABC0171), UniProt Q5WLP1, EC 2.7.4.3
  AMP + ATP = 2 ADP [RHEA:12973]
  Location: Cytoplasm
  Evidence for the pathway: by sequence model

Sub-pathway: AMP from adenine
Step 1 of 1: Adenine phosphoribosyltransferase, gene apt (ABC1569), UniProt Q5WHQ1, EC 2.4.2.7
  AMP + diphosphate = 5-phospho-alpha-D-ribose 1-diphosphate + adenine [RHEA:16609]
  Location: Cytoplasm
  Evidence for the pathway: by sequence model
